Relations of Homo sapiens SNUPN in Comparative Toxicogenomics Database, through Pathway Commons

SNUPN is affected by (-)-epigallocatechin 3-gallate [PMID 22079256]; 2-methylcholine [PMID 21179406]; Arsenic Trioxide [PMID 20458559]; Lactic Acid [PMID 30851411]; N(alpha)-methyl-L-tryptophan [PMID 31054353]; all-trans-retinoic acid [PMID 33167477]; benzo[a]pyrene [PMID 27901495]; bisphenol A [PMID 31601247, 33376534]; caffeine [PMID 35688186]; chromium(6+) [PMID 30690063]; copper(II) sulfate [PMID 19549813]; coumarin [PMID 35688186]; disodium selenite [PMID 18175754]; doxorubicin [PMID 29803840]; ivermectin [PMID 32959892]; methyl methanesulfonate [PMID 23649840]; paracetamol [PMID 29067470]; potassium chromate [PMID 22079256, 22714537]; valproic acid [PMID 29154799].